Relations of Homo sapiens VN1R10P in Comparative Toxicogenomics Database, through Pathway Commons

VN1R10P is affected by 2-palmitoylglycerol [PMID 37199045]; Resveratrol [PMID 23557933].